Pathway: T cell activation (part 1 of 2)
Organism: Homo sapiens
SIGNOR pathway: SIGNOR-TCAView

(From Wikipedia) T cells utilise the Src family kinases in transmembrane signalling largely to phosphorylate tyrosines that are part of immunoreceptor tyrosine-based activation motifs (ITAM) in intracellular parts of CD3 and ζ chains. Early signaling steps implicate the kinases lck an Fyn and Zap70 and the phosphatase CD45 after TCR triggering: When a T-cell receptor is activated by contact with a peptide:MHC complex, CD45 dephosphorylates inhibitory tyrosine of membrane-localized Src family kinases Fyn and Lck, previously recruited and activated by CD4 or CD8 coreceptors. Activated Fyn and Lck phosphorylates ITAMs on the CD3 and ζ chains. This allows cytoplasmic kinases of the Syk family (ZAP-70) to bind to the ITAM and activated ZAP-70 phosphorylates tyrosines on the adaptor protein LAT, which then attracts PLC-γ.

Causal relations, from stimulus to outcome:
calcium(2+) (small molecule) up-regulates the activity of Calcineurin (complex) by chemical activation.
  Evidence (PMID 21880741; Homo sapiens): Except for nfat5, nfatc1c4 are activated upon a rise in intracellular ca2+, which stimulates the serine/threonine phosphatase activity of calcineurin the ca2+-calcineurin signal is the most important signal for regulating nfat activation, but the signal that leads to ca2+ influx during neural tube differentiation is still unclear.

calcium(2+) (small molecule) up-regulates PRKCA by chemical activation.
  Evidence (PMID 22944199; Homo sapiens, muscle, skeletal muscle): The wnt/ca2+ signaling pathway is defined by the activation of plc (phospholipase c) through wnt/fzd resulting in an increase in intracellular ca2+ levels, which activate pkcs (protein kinase c) and camkii (calcium-calmodulin-dependent kinase ii) or cn (calcineurin), a phosphatase that activates the transcription factor nfat (nuclear factor of activated t cell).
  Evidence (PMID 9651347; Homo sapiens): Our results indicate that ca2+ ions not only anchor the protein to membrane surfaces but also induce conformational changes resulting in pkc activation.

calcium(2+) (small molecule) up-regulates Calcineurin (complex) by chemical activation.
  Evidence (PMID 22944199; Homo sapiens): Non-canonical Wnt/Ca2+ pathway has also been implicated in multiple functions including cell adhesion and cell movements during gastrulation. In this signaling cascade, binding of Wnt to the Fzd receptor leads to the release of intracellular Ca2+, a process which is mediated through heterotrimeric G proteins, PLC (phospholipase C) and CamKII (calcium-calmodulin-dependent kinae II) as well as PKC (protein kinase C). The increased intracellular Ca2+ concentration also activates the calcineurin phosphatase, leading to activation of the transcription factor NFAT (nuclear factor of activated T cell).

PTPRC (Receptor-type tyrosine-protein phosphatase C) down-regulates the activity of LCK by dephosphorylation at Tyr394 (RLIEDNEyTAREGAK).
  Evidence (PMID 11259588; Homo sapiens): Importantly, and in disagreement with the model that CD45 only activates Lck in vivo, the kinase activity of Lck from cells lacking CD45 was substantially increased. These results support a model in which CD45 dephosphorylates both Tyr505 and Tyr394, the net effect in normal thymocytes being a decrease in enzymatic activity

PTPRC up-regulates the activity of LCK by dephosphorylation at Tyr505 (FTATEGQyQPQP).
  Evidence (PMID 17719247; Mus musculus, T-lymphocyte): CD45 differentially regulates the negatively acting pTyr-505 and positively acting pTyr-394 p56(lck) tyrosine kinase phosphorylation sites. We propose that high wild-type CD45 expression is necessary to dephosphorylate p56(lck) pTyr-394, suppressing CD4 T+ cell lineage commitment and hyperactivity.
  Evidence (PMID 11259588; Homo sapiens): Importantly, and in disagreement with the model that CD45 only activates Lck in vivo, the kinase activity of Lck from cells lacking CD45 was substantially increased. These results support a model in which CD45 dephosphorylates both Tyr505 and Tyr394, the net effect in normal thymocytes being a decrease in enzymatic activity

PTPRC up-regulates the activity of FYN by dephosphorylation at Tyr531 (FTATEPQyQPGENL).
  Evidence (PMID 11909961; Homo sapiens, T-lymphocyte): On the membrane SKAP55, via its phosphorylated Tyr-271, further binds the SH2 domain of Fyn to replace the low-affinity bound inhibitory site of the kinase. Consequently, CD45 may have transiently disassociated with the Tyr-232 residue of SKAP55 through dephosphorylation and simultaneously interacted with the released the phosphorylated inhibitory tyrosine residue of Fyn for dephosphorylation, resulting in activation of the Src family kinase Fyn and initiation of TCR-engaged signal transduction.

MAPK8 (Mitogen-activated protein kinase 8) down-regulates LAT by phosphorylation at Thr184 (PSAPALStPGIRDSA).
  Evidence (PMID 15192708; Homo sapiens; The effect has been demonstrated using Q43561-2): Lat, an adapter protein essential for t-cell signaling, is phosphorylated at its thr 155 by erk in response to t-cell receptor stimulation. Thr 155 phosphorylation reduces the ability of lat to recruit plcgamma1 and slp76, leading to attenuation of subsequent downstream events such as [ca2+]i mobilization and activation of the erk pathway.Mutational analysis revealed that t155 but not t94 or t140 is the site of jnk-mediated phosphorylation (figure 2b). Erk also phosphorylated lat at t155 (figure 2c), whereas p38, which was able to phosphorylate atf2, failed to induce threonine phosphorylation of lat (figure 2d). These results indicate that lat is directly phosphorylated by erk and jnk at the same site, t155.

MAPK8 up-regulates the activity of AP1 (complex) by phosphorylation at Ser73 (VGLLKLAsPELERLI), Ser63 (KNSDLLTsPDVGLLK).
  Evidence (PMID 8137421; Chlorocebus aethiops, COS-7 cell): JNK1 binds to the c-Jun transactivation domain and phosphorylates it on Ser-63 and Ser-73. The effect on AP-1 transcriptional activity results, in part, from enhanced phosphorylation of the c-Jun NH2-terminal activation domain.
  Evidence (PMID 8137421; Chlorocebus aethiops, COS cell): The jnk-mediated phosphorylation of both ser63 and ser73 within the transactivation domain of c-jun potentiates its transcriptional activity.

MAPK8 down-regulates the activity of NFATC1 by phosphorylation.
  Evidence (PMID 11406366; Homo sapiens): It has been previously shown that NF-ATc1 accumulates in the nucleus of activated CD4 + T cells from Jnk1   −/− mice 35• and that JNK1 phosphorylates and inactivates NFATc1 in Jurkat T cells 47 , indicating that JNK1 is an inhibitor of NFAT.

LAT (Linker for activation of T-cells family member 1) up-regulates the activity of PI3K (complex) by binding.
  Evidence (PMID 11368773; Homo sapiens): By substituting these tyrosine residues in LAT with phenylalanine and by utilizing phosphorylated peptides derived from these sites, we mapped the tyrosine residues in LAT required for the direct interaction and activation of Vav, p85/p110alpha and phospholipase Cgamma1 (PLCgamma1). Our results indicate that Tyr(226) and Tyr(191) are required for Vav binding, whereas Tyr(171) and Tyr(132) are necessary for association and activation of phosphoinositide 3-kinase activity and PLCgamma1 respectively.

LAT up-regulates GRB2 by binding.
  Evidence (PMID 23150273; Homo sapiens): Phosphorylated tyrosines 171, 191, and 226 [in LAT] bind to the SH2 domains of the Grb2 family of adaptor proteins and must be present for optimal signalling
  Evidence (PMID 10811803; Homo sapiens, JURKAT cell): Our results showed that three distal tyrosines, Tyr(171), Tyr(191), and Tyr(226), are responsible for Grb2-binding;

LAT up-regulates the activity of PLCG1 by binding; regulator modified by phosphorylation:Tyr161;Tyr200.
  Evidence (PMID 11368773; Homo sapiens): By substituting these tyrosine residues in LAT with phenylalanine and by utilizing phosphorylated peptides derived from these sites, we mapped the tyrosine residues in LAT required for the direct interaction and activation of Vav, p85/p110alpha and phospholipase Cgamma1 (PLCgamma1). Our results indicate that Tyr(226) and Tyr(191) are required for Vav binding, whereas Tyr(171) and Tyr(132) are necessary for association and activation of phosphoinositide 3-kinase activity and PLCgamma1 respectively.

NFATC1 (Nuclear factor of activated T-cells, cytoplasmic 1) up-regulates the activity of T_cell_activation (phenotype) (indirect).
  Evidence (PMID 10358178): The transcription factor NF-ATc that controls gene expression in T lymphocytes and embryonic cardiac cells is expressed in three prominent isoforms.

LCK (Tyrosine-protein kinase Lck) up-regulates LAT by phosphorylation at Tyr200 (SMESIDDyVNVPESG), Tyr220 (SLDGSREyVNVSQEL).
  Evidence (PMID 16938345; Homo sapiens, T-lymphocyte): Evidence of lat as a dual substrate for lck and syk in t lymphocytes.Lat is a linker protein essential for activation of t lymphocytes. Its rapid tyrosine-phosphorylation upon t cell receptor (tcr) stimulation recruits downstream signaling molecules for membrane targeting and activation.

LCK up-regulates the activity of LCK by phosphorylation at Tyr394 (RLIEDNEyTAREGAK).
  Evidence (PMID 2250907; Homo sapiens): They also demonstrate that replacement of the major site of autophosphorylation of p56lck (tyrosine 394) by a phenylalanine residue abolishes the ability to activate p56lck by CD4 cross-linking, implying that this residue is critical for the positive regulation of the Lck tyrosine kinase activity by CD4.

LCK destabilizes NFKBIA by phosphorylation at Tyr42 (DSMKDEEyEQMVKEL).
  Evidence (PMID 14534291): Loss of tyrosine kinase p56lck in Jurkat cells abolished NFkappaB activation and partially suppressed and delayed phosphorylation of Tyr-42 of IkappaB upon pervanadate treatment.  Transfection of these cells with wild type Lck but not with mutant Lck F394 followed by H/R induces the tyrosine phosphorylation of inhibitor of nuclear factor kappaB (IkappaBalpha) and transcriptional activation of NFkappaB, and these are inhibited by Lck inhibitors

LCK up-regulates CD28 by phosphorylation at Tyr191 (SRLLHSDyMNMTPRR).
  Evidence (PMID 22936936; Homo sapiens): We demonstrate that emt can phosphorylate all four tyrosines of the cd28 tail, in contrast to lck, which phosphorylates only tyrosine 173. Together with evidence that in vivo, tyrosines other than tyrosine 173 become phosphorylated following cd28 stimulation, this finding suggests that, like lck, one function of emt during cd28 signaling is phosphorylation of the receptor
  Evidence (PMID 8992971; Homo sapiens, T-lymphocyte, leukemia cell): We demonstrate that emt can phosphorylate all four tyrosines of the cd28 tail, in contrast to lck, which phosphorylates only tyrosine 173. Together with evidence that in vivo, tyrosines other than tyrosine 173 become phosphorylated following cd28 stimulation, this finding suggests that, like lck, one function of emt during cd28 signaling is phosphorylation of the receptor

LCK up-regulates the activity of ZAP70 by phosphorylation at Tyr319 (TSVYESPySDPEELK), Tyr493 (LGADDSYyTARSAGK), Tyr492 (ALGADDSyYTARSAG), Tyr474 (VLLVNRHyAKISDFG).
  Evidence (PMID 10202147; in vitro; done): In this report, we identify Tyr319 as a functionally important phosphorylation site in the ZAP-70 interdomain B region. Phosphorylation of Tyr319 promoted the association of ZAP-70 with the SH2 domains of two key signaling molecules, Lck and PLC-gamma1. These studies suggest that Tyr319 phosphorylation is required for the assembly of a ZAP-70-containing signaling complex that leads to the activation of the PLC-gamma1- and Ras-dependent signaling cascades in antigen-stimulated T cells.
  Evidence (PMID 8756661; in vitro): these data suggest that phosphorylation of ZAP-70 is initiated by a heterologous trans-phosphorylation of ZAP-70 by Lck on Tyr- 493.
  Evidence (PMID 7961936; Homo sapiens, JURKAT cell): We show that ZAP-70 has a primary autophosphorylation site at Tyr-292, with a secondary site at Tyr-126. We also show additional phosphorylation at Tyr-69, Tyr-178, Tyr-492, and Tyr-493 upon the addition of the protein tyrosine kinase, p56lck.
  Evidence (PMID 7642520; Homo sapiens, T-lymphocyte): When expressed in COS cells, Y493F-mutated ZAP-70 demonstrated normal basal kinase activity, but, unlike wild type ZAP-70, could not be activated by tyrosine phosphorylation induced by incubation with pervanadate or by co-expression of constitutively activated Lck
  Evidence (PMID 10037717; Mus musculus, T-lymphocyte): the protein tyrosine kinase (PTK) ZAP-70 is rapidly phosphorylated on several tyrosine residues, presumably by two mechanisms: an autophosphorylation and a trans-phosphorylation by the Src-family PTK Lck. we demonstrate that phosphorylation of Tyr319 is required for the positive regulation of ZAP-70 function
  Evidence (PMID 9685404; Homo sapiens, JURKAT cell): We show that ZAP-70 has a primary autophosphorylation site at Tyr-292, with a secondary site at Tyr-126. We also show additional phosphorylation at Tyr-69, Tyr-178, Tyr-492, and Tyr-493 upon the addition of the protein tyrosine kinase, p56lck

LCK acts, with unknown effect, on ZAP70 by phosphorylation at Tyr69 (ERQLNGTyAIAGGKA), Tyr178 (EEAERKLySGAQTDG).
  Evidence (PMID 7961936; Homo sapiens, JURKAT cell): We show that ZAP-70 has a primary autophosphorylation site at Tyr-292, with a secondary site at Tyr-126. We also show additional phosphorylation at Tyr-69, Tyr-178, Tyr-492, and Tyr-493 upon the addition of the protein tyrosine kinase, p56lck.

LCK acts, with unknown effect, on LCP2 by phosphorylation at Tyr423 (NSLNEEWyVSYITRP), Tyr426 (NEEWYVSyITRPEAE).
  Evidence (PMID 8702662; in vitro): Ability of p56lck to phosphorylate Tyr-423/426 within SLP-76 in vitro

LCK up-regulates ERK1/2 (protein family) by phosphorylation.
  Evidence (PMID 17998336; Homo sapiens, T-lymphocyte; inferred from 70% of family members): The sh3 domain of lck modulates t-cell receptor-dependent activation of extracellular signal-regulated kinase through activation of raf-1.

LCK up-regulates the activity of ZAP70 by binding; target modified by phosphorylation:Tyr319.
  Evidence (PMID 10318843; Homo sapiens): Phosphopeptide encompassing the motif harboring tyr319, ysdp, interacted with lcksh2;tyr319-mediated binding of the sh2 domain of lck is crucial for zap-70 activation and consequently for the propagation of the signaling cascade leading to t-cell activation
  Evidence (PMID 8798643; Homo sapiens): Phosphopeptide encompassing the motif harboring tyr319, ysdp, interacted with lcksh2;tyr319-mediated binding of the sh2 domain of lck is crucial for zap-70 activation and consequently for the propagation of the signaling cascade leading to t-cell activation

LCK up-regulates the activity of TCR (complex) by phosphorylation.
  Evidence (PMID 2470098; Mus musculus): Last, we demonstrate directly that members of the CD3 complex, including the gamma, delta, and epsilon chains, as well as a putative zeta subunit, can be phosphorylated at tyrosine residues by the CD4/CD8.p56lck complex.

LCK down-regulates the activity of PI3K (complex) by phosphorylation at Tyr688 (FAEPYNLySSLKELV).
  Evidence (PMID 9461588; Chlorocebus aethiops, COS cell): The regulatory p85 subunit of phosphatidylinositol 3-kinase is phosphorylated on tyrosine residues. We report that this phosphorylation event is readily catalyzed by the Abl and Lck protein-tyrosine kinases in vitro, by Bcr-Abl or a catalytically activated Lck-Y505F in co-transfected COS cells. we have mapped a major phosphorylation site to Tyr-688 in the C-terminal SH2 domain of p85. Tyrosine phosphorylation of p85 in vitro or in vivo was not associated with detectable change in the enzymatic activity of the phosphatidylinositol 3-kinase heterodimer, but correlated with a strong reduction in the binding of some, but not all, phosphoproteins to the SH2 domains of p85.

FYN (Tyrosine-protein kinase Fyn) up-regulates the activity of FYN by phosphorylation at Tyr30 (NQSSGYRyGTDPTPQ), Tyr420 (RLIEDNEyTARQGAK), Tyr39 (TDPTPQHyPSFGVTS), Tyr28 (SLNQSSGyRYGTDPT).
  Evidence (PMID 9425276; in vitro): Activated Fyn furthermore undergoes autophosphorylation on Tyr30, Tyr39 and Tyr420. Tyr28 This site is also a Fyn autophosphorylation site When Fyn mutants with Tyr28, Tyr30 or Tyr39 replaced with phenylalanine residues were transfected into NIH3T3 cells a decreased activation after PDGF stimulation was seen, suggesting a functional importance of the N-terminal tyrosine phosphorylation of Fyn.

FYN up-regulates FYN by phosphorylation at Tyr420 (RLIEDNEyTARQGAK).
  Evidence (PMID 22080863; Homo sapiens): Previously, we reported that sfks can serve as bona fide substrates for tcptp and that tcptp dephosphorylates the y418 activation loop autophosphorylation site (corresponding to y394 in lck and y417 in fyn) to inactivate sfks

FYN down-regulates the activity of LCK by phosphorylation at Tyr505 (FTATEGQyQPQP).
  Evidence (PMID 22043010; Homo sapiens): In nonactivated T cells, CCR7 triggering induced a Fyn dependent phosphorylation of the inhibitory Tyr505 of Lck. Inhibiting Fyn in these nonactivated T cells prevented the negative regulation of Lck and facilitated high CCR7 driven T cell chemotaxis.

FYN up-regulates LAT by phosphorylation at Tyr200 (SMESIDDyVNVPESG), Tyr220 (SLDGSREyVNVSQEL).
  Evidence (PMID 16938345; Homo sapiens, T-lymphocyte): Both lck and syk, phosphorylate the itam-like motifs on lat at y171y191, which is essential for induction of the interaction of lat with downstream signaling molecules such as grb2, plc-gamma1 and c-cbl, and for activation of mapk-erk.

FYN down-regulates LCP2 by phosphorylation.
  Evidence (PMID 9047237; Homo sapiens): P59fyn_phosphorylated slp-76 at intermediate levels but, significantly, this phosphorylation failed to induce vav?SLP-76 complex formation

FYN up-regulates the activity of ZAP70 by phosphorylation.
  Evidence (PMID 23150273; Homo sapiens): Subsequently, Lck and Fyn phosphorylate and activate the Syk family kinase ZAP-70 when it is recruited to the phosphorylated ITAM motifs xref .

PRKCA (Protein kinase C alpha type) up-regulates PRKCA by phosphorylation at Thr638 (TRGQPVLtPPDQLVI), Ser657 (QSDFEGFsYVNPQFV).
  Evidence (PMID 15277524; Homo sapiens): Pkc is frequently autophosphorylated on two c-terminal sites, the turn motif (thr- 638 in human pkc) and the hydrophobic site (ser-657 in human pkc). Thus, it is becoming clear that autophosphorylation of pkc can be a regulated event and that it has significant impact on pkc function

PRKCA down-regulates the activity of NFATC1 by phosphorylation at Ser294 (PHGSPRVsVTDDSWL).
  Evidence (PMID 12351631; Homo sapiens): Protein kinase A negatively modulates the nuclear accumulation of NF-ATc1.   Here we show that overexpression of PKA causes phosphorylation and cytoplasmic accumulation of NF-ATc1 in direct opposition to calcineurin by phosphorylating Ser-245, Ser-269, and Ser-294 in the conserved serine-proline repeat domain, and that mutation of these serines blocks the effect of PKA. Activation of endogenous PKA is similarly able to promote phosphorylation of these sites on NF-ATc1 in two lymphoid cell lines.

PRKCA acts, with unknown effect, on LCK by phosphorylation at Ser42 (TLLIRNGsEVRDPLV).
  Evidence (PMID 8506364; in vitro): In vitro kinase assays show that Ser-59 can be uniquely phosphorylated by mitogen-activated protein kinase and that Ser-42 can be phosphorylated by either protein kinase A or protein kinase C.

PRKCA down-regulates PLCG1 by phosphorylation at Ser1248 (HGRAREGsFESRYQQ).
  Evidence (PMID 1370476; Homo sapiens, T-lymphocyte, JURKAT cell): The observation that pka also phosphorylates plc-yl on serine 1248 suggests that phosphorylation of this residue may be a common mechanism by which pkc and pka inhibit plc-yl.

AP1 (complex: FOS, JUN) up-regulates the activity of NFATC1 by binding.
  Evidence (PMID 15928679; Homo sapiens, T-lymphocyte): Activator protein 1 (AP1) proteins are the main transcriptional partners of NFAT during T-cell activation

Calcineurin (complex: PPP3R1, PPP3CA) up-regulates NFATC1 by dephosphorylation.
  Evidence (PMID 21880741; Homo sapiens): Calcineurin directly dephosphorylates nfat resulting in the nuclear import of nfat.
  Evidence (PMID 14722106; Homo sapiens, T-lymphocyte): Once activated, calcineurin directly dephosphorylates NFAT proteins that are present in a hyperphosphorylated latent form in the cytoplasm and induces their rapid translocation into the nucleus, where in concert with nuclear partner proteins such as the AP-1 transcription factor complex, they are able to bind cooperatively to their target promoter elements and activate the transcription of specific NFAT target genes

CD28 (T-cell-specific surface glycoprotein CD28) up-regulates GRB2 by binding.
  Evidence (PMID 7737275; Homo sapiens): In this study, we demonstrate that the co-stimulatory antigen cd28 binds to grb-2 by means of a cytoplasmic pymnm motif, which is the same motif bound by pi 3-kinase.
  Evidence (PMID 24098653; Homo sapiens): Binding of the py site in cd28 (py-m-n-m) by pi3k and grb2 through their sh2 domains is a key step that triggers the cd28 signal transduction for t cell activation and differentiation

PLCG1 (1-phosphatidylinositol 4,5-bisphosphate phosphodiesterase gamma-1) up-regulates PRKCA by phosphorylation.
  Evidence (PMID 12645577; Homo sapiens): Tnf-alfa binds to tnfr1 and activates pc-plc to induce pkcalfa and c-src activation, leading to tyrosine phosphorylation of ikkbeta at tyr188 and tyr199.

PLCG1 up-regulates SOS1 by binding.
  Evidence (PMID 10913276; Homo sapiens): We provide evidence that sos1, a p21ras-specific guanine nucleotide exchange factor, directly binds to the sh3 domain of plc-gamma1, and that the sh3 domain of plc-gamma1 is involved in sos1-mediated p21ras activation.

NFKBIA (NF-kappa-B inhibitor alpha) down-regulates the activity of NfKb-p65/p50 (complex) by binding.
  Evidence (PMID 9914500; Homo sapiens): In nonstimulated cells, nf-kappab is present in the cytosol where it is complexed to its inhibitor ikappab however, we found that only one of the activities, namely the ikk1/2 complex, exists as a pre-assembled kinase-substrate complex in which the ikks are directly or indirectly associated with several nf-kappab-related and ikappab-related proteins: rela, relb, crel, p100, p105, ikappa balpha, ikappa bbeta and ikappa bepsilon.
  Evidence (PMID 1340770; Homo sapiens): Nf-kappa b is an inducible transcription factor comprised of a 50-kd (p50) and a 65-kd (p65) subunit. Induction of nf-kappa b activity, which is a critical event in many signal transduction pathways, involves release from a cytoplasmic inhibitory protein, i kappa b, followed by translocation of the active transcription factor complex into the nucleus. we demonstrate by in vitro and in vivo methods that the recently cloned i kappa b/mad-3 interacts with both the p50 and p65 subunits of nf-kappa b

ZAP70 (Tyrosine-protein kinase ZAP-70) up-regulates the activity of LAT by phosphorylation at Tyr161 (DDYHNPGyLVVLPDS), Tyr191 (LDGSREyVNVSQE), Tyr255 (EEEGAPDyENLQELN), Tyr 132 (DYHNPGyLVVLPD), Tyr220 (SLDGSREyVNVSQEL), Tyr200 (SMESIDDyVNVPESG), Tyr156 (ADEDEDDyHNPGYLV).
  Evidence (PMID 11368773; Homo sapiens): In the present study we reconstituted the LAT signalling pathway by demonstrating that a direct tyrosine phosphorylation of LAT with activated protein-tyrosine kinase Zap70 is necessary and sufficient for the association and activation of signalling proteins. Zap-70 efficiently phosphorylates LAT on tyrosine residues at positions 226, 191, 171, 132 and 127.
  Evidence (PMID 29915297; Homo sapiens; Isoform O43561-2): In the presence of the catalytically inactive LckK273R, the phosphorylation of LAT Y132 and Y191 residues by Zap70K362E were considerably increased

ZAP70 up-regulates LCP2 by phosphorylation at Tyr113 (SSFEEDDyESPNDDQ), Tyr145 (PVEDDADyEPPPSND), Tyr128 (DGEDDGDyESPNEEE), Tyr423 (NSLNEEWyVSYITRP), Tyr426 (NEEWYVSyITRPEAE).
  Evidence (PMID 9047237; Homo sapiens): Zap-70 phosphorylates slp-76 at specific sites that allow vav sh2 domain bindingwe also show by in vitro and in vivo analysis that two slp-76 pyesp motifs (y113 and y128) mediate binding, the first being more efficient.
  Evidence (PMID 8702662; Homo sapiens, T-lymphocyte): A fourth peptide derived from slp-76 encompassing tyr residues 423 and 426 was also phosphorylated by zap-70 but with a 10-15-fold lesser efficiency compared to tyr-113, _128, and _145. Phosphorylation of slp-76 by the zap-70 protein-tyrosine kinase is required for t-cell receptor function

ZAP70 up-regulates the activity of LCP2 by phosphorylation at Tyr113 (SSFEEDDyESPNDDQ), Tyr145 (PVEDDADyEPPPSND), Tyr128 (DGEDDGDyESPNEEE).
  Evidence (PMID 12817019; Homo sapiens, T-lymphocyte): Phosphorylation of slp-76 is required for prolonged erk activation in response to sdf-1_ cr signal transduction results in slp-76 tyrosine phosphorylation at the amino-terminal tyrosines 113, 128, and 145 via a mechanism requiring the zap-70 tyrosine kinase.

ZAP70 up-regulates the activity of ZAP70 by phosphorylation at Tyr319 (TSVYESPySDPEELK), Tyr126 (RDAMVRDyVRQTWKL), Tyr493 (LGADDSYyTARSAGK), Tyr492 (ALGADDSyYTARSAG), Tyr315 (MPMDTSVyESPYSDP), Tyr292 (DTLNSDGyTPEPARI).
  Evidence (PMID 10037717; Homo sapiens, JURKAT cell): We show here that Tyr315 and Tyr319 in the interdomain B of ZAP-70 are autophosphorylated in vitro and become phosphorylated in vivo upon TCR triggering. Moreover, by mutational analysis, we demonstrate that phosphorylation of Tyr319 is required for the positive regulation of ZAP-70 function.
  Evidence (PMID 7961936; Homo sapiens, JURKAT cell): We show that ZAP-70 has a primary autophosphorylation site at Tyr-292, with a secondary site at Tyr-126. We also show additional phosphorylation at Tyr-69, Tyr-178, Tyr-492, and Tyr-493 upon the addition of the protein tyrosine kinase, p56lck. By comparative two-dimensional phosphopeptide mapping, we show that ZAP-70 isolated from Jurkat T cells also autophosphorylates at Tyr-292 and Tyr-126
  Evidence (PMID 16049944; Homo sapiens): Zap-70 is modified by auto-phosphorylation of various tyrosine residues and is activated by specific phosphorylation of the tyrosine residue y-493
  Evidence (PMID 8756661; Homo sapiens): The data further support a model in which ZAP-70 is first phosphorylated by Lck at Tyr-493 to upregulate the catalytic activity of ZAP-70. This in turn per- mits additional phosphorylation of ZAP-70 mediated, in part, by autophosphorylation at sites including Tyr-292 and -492
  Evidence (PMID 11828374; Homo sapiens, JURKAT cell): We show here that Tyr315 and Tyr319 in the interdomain B of ZAP-70 are autophosphorylated in vitro and become phosphorylated in vivo upon TCR triggering. Moreover, by mutational analysis, we demonstrate that phosphorylation of Tyr319 is required for the positive regulation of ZAP-70 function.

GRB2 (Growth factor receptor-bound protein 2) up-regulates the activity of SOS1 by relocalization.
  Evidence (PMID 10570290; Homo sapiens, U-937 cell; GRB2 associated guanine nucleotide exchange factor Sos activates Ras through the exchange of GDP for GTP): Grb2 binds and activates sos, which then activates ras, and this activates p110 independently of p85.
  Evidence (PMID 8479541; Homo sapiens; GRB2 associated guanine nucleotide exchange factor Sos activates Ras through the exchange of GDP for GTP): Furthermore, our results indicate that the interaction domains of sos1 and grb2 have evolved so as to bind ligands not with maximal strength but with specificities and affinities that maintain cooperativity. Grb2 binds and activates sos, which then activates ras, and this activates p110 independently of p85.
  Evidence (PMID 23452850; Mus musculus, embryonic cell line; GRB2 associated guanine nucleotide exchange factor Sos activates Ras through the exchange of GDP for GTP): Interaction domains of sos1/grb2 are finely tuned for cooperative control of embryonic stem cell fate.

Genes: ACTR2, ACTR3, AKT1, AKT2, AKT3, ARPC1A, ARPC2, ARPC3, ARPC4, ARPC5, BRAF, CD247, CD28, CD3D, CD3E, CD3G, CHUK, CTTN, FOS, FYN, GRB2, HRAS, IKBKB, IKBKG, JUN, LAT, LCK, LCP2, MAP2K1, MAP2K2, MAPK1, MAPK3, MAPK8, NFATC1, NFKB1, NFKBIA, P62158, PAK1, PDPK1, PIK3CA, PIK3R1, PLCG1, PPP3CA, PPP3R1, PRKCA, PTPRC, RELA, SOS1, TRAC, TRBC1, ZAP70